Nanomaterials modulating TAMs polarization for the treatment of pancreatic cancer
Nanomaterials modulate tumor-associated macrophages for the treatment of digestive system tumors☆. Hao Li, et al. Bioact Mater. 2024 Jun;36(NA). PMC10965438, F13

Nanomaterials modulating TAMs polarization for the treatment of pancreatic cancer.(A) The NF-κB and HIF-1αsignaling pathway. (1) TAMs phagocytose nab-paclitaxel. Nab-paclitaxel promotes TLR4, activates the NF-κB signaling pathway, and induces M2-type TAM polarization to M1-type. (2) ppp dsRNA LCP-AEAA NPs knock out Bcl2 in pancreatic cancer cells and induce apoptosis. In addition, ppp dsRNA activates RIG-I, induces M2-type TAM polarization to M1-type, and releases TNF-α. The NF-κB signaling pathway may be involved. (3) Oxygen microcapsules release the oxygen, which inhibit the HIF-1αsignaling pathway and the polarization of M2 type TAM.(B) The PI3K/AKT signaling pathway. (1) GD@PP/Wtmn decomposed into GD and PP/Wtmn via CTSB in the pancreatic tumor tissue. GD induces apoptosis in pancreatic cancer cells. Wtmn in PP/Wtmn mice inhibited PI3K and subsequently AKT in M2-type TAMs, impairing TAM polarization to M2-type TAMs. (2) M2pep-MM/BEZ/siRNA targets M2-type TAMs to release BEZ 235 and CSF-1RsiRNA. BEZ 235 inhibited the PI3K/AKT signaling pathway in M2-type TAMs and weakened M2-type TAM polarization. CSF–1R knockdown using CSF–1R siRNA attenuates M2-type TAM polarization.(C) MicroRNAs: miR-155 and miR-125b. (1) HA-PEI/HA-PEG nanoparticles-encapsulated miR-155 and miR-125b were phagocytosed by pancreatic cancer cells to produce exosomes containing miR-155 and miR-125b. After being engulfed by M2-type TAMs, they promote M2-type TAM polarization to M1-type. (2) The HA-PEl/PEG-M2 peptide miR-125b targets M2 type TAMs through M2pep, and miR-125b promotes M2-type TAM repolarization to M1-type.(D) CB-2. siMGLL/siCB-2 high GSH concentration in the cytoplasm promoted the release of siMGLL and siCB-2. siMGLL inhibited MGLL expression in pancreatic cancer cells, thereby inhibiting FFAs. siCB-2 inhibits CB-2 expression in M2-type TAMs, thereby promoting M2-type TAM polarization to M1-type and inhibits pancreatic cancer cells. TAMs, Tumor-associated macrophages; NF-kB, Nuclear factor-kappaB; HIF-1α, Hypoxia-inducible factor-1α; Nab-paclitaxel, Nanoparticle albumin-bound paclitaxel; TLR4, Toll-like receptor 4; ppp dsRNA LCP-AEAA NPs, 5′ triphosphate double-stranded RNA Lipid calcium phosphate-targeted with aminoethyl anisamide nanoparticles; Bcl2, B-cell lymphoma 2; ppp dsRNA, 5′ triphosphate double-stranded RNA; RIG-I, Retinoic acid-inducible gene I; TNF-α, Tumor necrosis factor-α; PI3K, Phosphatidylinositol-3hydroxykinase; AKT, AGC serine/threonine kinases; GD@PP/Wtmn, GEM conjugated dendritic poly-lysine DGL encapsulated to polycaprolactone-polyethylene glycol micelles loaded with wortmannin; CTSB, Cathepsin B; GD, GEM conjugated dendritic poly-lysine DGL; PP/Wtmn, polycaprolactone-polyethylene glycol micelles loaded with wortmannin; Wtmn, Wortmannin; M2pep-MM/BEZ/siRNA, M2 macrophage-binding peptide- Mixed micelle/BEZ 235/short interfering RNA; HA-PEI/HA-PEG NP-Encapsulated miR-155 and miR-125b, Hyaluronic acid-poly (ethylene imine)/hyaluronic acid-poly (ethylene glycol) Nanoparticles-Encapsulated miR-155 and miR-125b; M2pep, M2 macrophage-binding peptide; CSF-1RsiRNA, Colony stimulating factor-1 receptor siRNA; CSF–1R, Colony stimulating factor-1 receptor; HAPEI/PEG-M2peptide miR-125b NPs, Hyaluronic acid-poly (ethylene imine)/hyaluronic acid-poly (ethylene glycol)- M2peptide miR-125b Nanoparticles; CB-2, Endocannabinoid receptor-2; NPs(siMGLL/siCB-2), NPs for co-delivery of MGLL siRNA and CB-2 siRNA; GSH, Glutathione; FFAs, Free fatty acids

Automatic matches of the figure's words to Homo sapiens gene names (unchecked): BCL2, NPS, CTSB, TLR4, CD163
